L-leucine biosynthesis in Staphylococcus aureus (strain MSSA476)

Class: Amino-acid biosynthesis

Sub-pathway: L-leucine from 3-methyl-2-oxobutanoate
Step 1 of 4: 2-isopropylmalate synthase, gene leuA (SAS1962), UniProt Q6G7Q1, EC 2.3.3.13
  3-methyl-2-oxobutanoate + acetyl-CoA + H2O = (2S)-2-isopropylmalate + CoA + H(+) [RHEA:21524]
  Cofactors: Mn(2+)
  Location: Cytoplasm
  Evidence for the pathway: by sequence model
Step 2 of 4: 3-isopropylmalate dehydratase large subunit, gene leuC (SAS1964), UniProt Q6G7P9, EC 4.2.1.33
  (2R,3S)-3-isopropylmalate = (2S)-2-isopropylmalate [RHEA:32287]
  Cofactors: [4Fe-4S] cluster
  Evidence for the pathway: by sequence model
Step 2 of 4: 3-isopropylmalate dehydratase small subunit, gene leuD (SAS1965), UniProt Q6G7P8, EC 4.2.1.33
  (2R,3S)-3-isopropylmalate = (2S)-2-isopropylmalate [RHEA:32287]
  Function: Catalyzes the isomerization between 2-isopropylmalate and 3-isopropylmalate, via the formation of 2-isopropylmaleate.
  Evidence for the pathway: by sequence model
Step 3 of 4: 3-isopropylmalate dehydrogenase, gene leuB (SAS1963), UniProt Q6G7Q0, EC 1.1.1.85
  (2R,3S)-3-isopropylmalate + NAD(+) = 4-methyl-2-oxopentanoate + CO2 + NADH [RHEA:32271]
  Cofactors: Mg(2+), Mn(2+)
  Location: Cytoplasm
  Function: Catalyzes the oxidation of 3-carboxy-2-hydroxy-4-methylpentanoate (3-isopropylmalate) to 3-carboxy-4-methyl-2-oxopentanoate. The product decarboxylates to 4-methyl-2 oxopentanoate.
  Evidence for the pathway: by sequence model
Step 4 of 4: Probable branched-chain-amino-acid aminotransferase, gene ilvE (SAS0512), UniProt Q6GBT3, EC 2.6.1.42
  L-leucine + 2-oxoglutarate = 4-methyl-2-oxopentanoate + L-glutamate [RHEA:18321]
  L-isoleucine + 2-oxoglutarate = (S)-3-methyl-2-oxopentanoate + L-glutamate [RHEA:24801]
  L-valine + 2-oxoglutarate = 3-methyl-2-oxobutanoate + L-glutamate [RHEA:24813]
  Cofactors: pyridoxal 5'-phosphate
  Function: Acts on leucine, isoleucine and valine.
